Relations of Homo sapiens FAM223B in Comparative Toxicogenomics Database, through Pathway Commons

FAM223B is affected by Copper [PMID 20971185]; Lactic Acid [PMID 30851411]; butanal [PMID 26079696]; copper(II) sulfate [PMID 19549813]; paracetamol [PMID 26690555]; pentanal [PMID 26079696]; valproic acid [PMID 29154799].